Organism: Homo sapiens
Source: PhosphoSitePlus regulatory sites

Modified sites with a known effect (3):
- S211 phosphorylation: GDLSLSAsPVPASLA | function: enzymatic activity, induced | note: regulation of the steady-state levels of miR-200s;  metastasis suppressor activity | PMID 29694894
- S216 phosphorylation: SASPVPAsLAQPPLP | function: enzymatic activity, induced | note: regulation of the steady-state levels of miR-200s;  metastasis suppressor activity | PMID 29694894
- T553 phosphorylation: LQGERLLtMSCSDKI | domain A_deamin | function: enzymatic activity, inhibited | PMID 31095429

Protein: ADARB1 (adenosine deaminase RNA specific B1)
Protein type: EC 3.5.4.37; Hydrolase; Nucleolus; RNA-binding
UniProt: P78563
